Flame Retardants
Carassius gibelio, Comparative Toxicogenomics Database, MeSH D005411

Interactions in context:
- CYP1A protein results in increased metabolism of Flame Retardants (PMID 22417763)
- CYP3A4 protein results in increased metabolism of Flame Retardants (PMID 22417763)
